Relations of Homo sapiens KCND2 in PhosphoSitePlus, through Pathway Commons

KCND2 has its phosphorylation controlled by PRKACA [PMID 20045463].